Cell signaling pathways induced by Src kinases
Advances in studies of tyrosine kinase inhibitors and their acquired resistance. Qinlian Jiao, et al. Mol Cancer. 2018;17:36. PMC5817861, F2

Cell signaling pathways induced by Src kinases. Src kinases regulate a broad spectrum of cellular events such as cell adhesion, proliferation and mobility. These include the STAT3 pathway that regulates the expression of c-Myc and Cyclin D1; the RAS/RAF/MEK/ERK pathway; and the PI3K/AKT/mTOR pathway

Text mining of the figure suggests these Homo sapiens genes: SRC, STAT3, MTOR
